SynGO synapse annotation of Wnt5a
Organism: Mus musculus
Type: Gene Ontology causal activity model
Rationale: From Results section: "Quantification of dendritic spine densities also revealed a significant reduction (31.5% decrease) in 6-mo-old CaMKII-Wnt5afl/fl mice compared with controls (Fig. S2 E and F)." (...) "Together, these results indicate a requirement for Wnt5a in the maintenance of dendrite arbors and spine densities in adult CA1 neurons." "We observed that basal synaptic transmission is normal in CaMKII-Wnt5afl/fl mice at 3 mo but not at 6 mo, consistent with impaired dendritic structures at this age (Fig. 2 A-D). We also measured the probability of synaptic release at presynaptic sites by paired pulse facilitation (PPF) analyses and found that PPF was comparable between CaMKII-Wnt5afl/fl mice and control littermates at both 3 and 6 mo of age (Fig. S3). The normal presynaptic properties in Wnt5a-deficient mice suggests that Wnt5a acts primarily at postsynaptic sites." "To assess the role of Wnt5a in NMDA receptordependent long-term potentiation (LTP), an electrophysiological correlate of strengthening of synaptic transmission, we used θ-burst stimulation to induce LTP at Schaffer collateral-CA1 synapses in 3-mo-old mice." (...) "The impairment in LTP detected at 3 mo in CaMKII-Wnt5afl/fl mice when neuronal structure and basal synaptic transmission are still intact, suggests that synaptic plasticity is more susceptible to the loss of Wnt5a." (...) "Taken together, these results indicate a specific role for Wnt5a in the potentiation of synaptic efficacy." "We next assessed the Wnt-calcium pathway, where Wnt ligands promote an increase of cytoplasmic Ca2+ (49, 50). Strikingly, Wnt5a treatment acutely elicited a calcium response in 92% of cultured rat hippocampal neurons transfected with GCaMP3, whereas only 43% of neurons responded to control treatment. Furthermore, the number of calcium transients was fivefold higher in Wnt5a-treated neurons (Fig. 4 A-C and Movies S1 and S2)." "Using a phospho-specific antibody that detects activated CaMKII (threonine 286 phosphorylation on CaMKIIα and T287 on CaMKIIβ) (53), we found a pronounced attenuation of phosphorylated CaMKIIα (59% decrease) and CaMKIIβ (57% decrease) in CaMKII-Wnt5afl/fl mice (Fig. 4 D and E). CaMKII-mediated phosphorylation of the GluA1 subunit of AMPA-type glutamate receptors at a critical serine 831 site (54, 55) has been functionally linked to synaptic plasticity and retention of spatial memory in mice (56, 57). We found a marked decrease in phospho-S831-GluA1 in postsynaptic density fractions from the mutant hippocampus (Fig. 4 D and E). These results suggest decreases in phosphorylation of CaMKII and GluA1 as the molecular underpinnings for the impairments in synaptic plasticity and spatial memory in CaMKII-Wnt5afl/fl mice." "Phosphorylation of CaMKIV and CREB were significantly reduced in nuclear fractions from 3-mo-old CaMKII-Wnt5afl/fl hippocampal tissues (Fig. 4 F and G). Because Wnt5a deletion altered nuclear CREB phosphorylation, we assessed levels of several synaptic proteins (Fig. S5 D and E) and found that only GluN1, the obligatory NMDA receptor subunit, was decreased (Fig. 4 H-J)" (...) "These results reveal an unexpected role for Wnt5a in enhancing GluN1 transcription through a noncanonical pathway that involves calcium-CaMKII-CREB activation.". Experimental description: From M&M section: "The generation of Wnt5afl/fl mice has been previously described."
Gene products: Wnt5a

Annotated activities:
1. activity of Wnt5a [PMID 28069946]
   part of: postsynaptic modulation of chemical synaptic transmission (occurs in glutamatergic synapse (part of hippocampal formation)) [PMID 28069946]
2. activity of Wnt5a [PMID 28069946]
   part of: postsynaptic modulation of chemical synaptic transmission (occurs in Schaffer collateral - CA1 synapse) [PMID 28069946]